enabled by nova1 Drer
Organism: Danio rerio
Type: Gene Ontology causal activity model

Activities:
1. activity of nova1 [PMID 32197073]
   part of: axon guidance [PMID 32197073]

Gene products: nova1